IL1RL1
Organism: Homo sapiens
Protein name: Interleukin-1 receptor-like 1

Ligands in cell-cell communication lists:
- IL33 (Interleukin-33): listed by Baccin 2019 (via LIANA), CellTalkDB, ConnectomeDB2025, Guide to Pharmacology (via LIANA), LRdb, NicheNet v1, NicheNet v2, OmniPath ligrecextra, connectomeDB2020; secreted ligand; predicted; stimulation; PMID 23980170, 20926795, 16286016, 19996325, 29763370, 19439663, 19559631, 29247993, 19836339, 18450470, 17145710
- HAPLN1 (Hyaluronan and proteoglycan link protein 1): listed by Cellinker (via LIANA), LIANA consensus, NicheNet v2
- LTF (Lactotransferrin): listed by Cellinker (via LIANA), LIANA consensus, NicheNet v2
- EDA (Ectodysplasin-A): listed by Cellinker (via LIANA), NicheNet v2
- MPIG6B (Megakaryocyte and platelet inhibitory receptor G6b): listed by Cellinker (via LIANA), NicheNet v2
- SIGLEC9 (Sialic acid-binding Ig-like lectin 9): listed by Cellinker (via LIANA), NicheNet v2
- AXL (Tyrosine-protein kinase receptor UFO): listed by Cellinker (via LIANA)
- IL1B (Interleukin-1 beta): listed by NicheNet v1; predicted